EC 5.1.2.1: lactate racemase

Other names: hydroxyacid racemase; lactic acid racemase; lacticoracemase
Class: Isomerases (EC 5.-.-.-) > Racemases and epimerases (EC 5.1.-.-) > Acting on hydroxy acids and derivatives (EC 5.1.2.-)
Reaction catalysed:
- (S)-lactate = (R)-lactate
Rhea reactions: (S)-lactate = (R)-lactate (RHEA:10960)
Comments:
- The enzyme has been characterized from the bacterium Lactobacillus plantarum and appears to be restricted to lactic acid bacteria.
- It contains a unique nickel-containing cofactor, pyridinium-3-thioamide-5-thiocarboxylate mononucleotide Ni pincer complex.
Cofactors recorded on its proteins: Ni(II)-pyridinium-3,5-bisthiocarboxylate mononucleotide (2)

Swiss-Prot proteins (2 in 2 organisms):
- Lactiplantibacillus plantarum (strain ATCC BAA-793 / NCIMB 8826 / WCFS1) (Lactobacillus plantarum): larA (F9USS9)
- Thermoanaerobacterium thermosaccharolyticum (strain ATCC 7956 / DSM 571 / NCIMB 9385 / NCA 3814 / NCTC 13789 / WDCM 00135 / 2032) (Clostridium thermosaccharolyticum): larA (D9TQ02)
